Organism: Homo sapiens

Regulation collected from pathway and interaction resources:
ATM (Serine-protein kinase ATM) activates [this gene product] [BEL-Large-Corpus, HINT, HPRD, HPRD-phos, NetworKIN, PhosphoPoint, PhosphoSite, REACH, RLIMS-P, SIGNOR, SPIKE, Sparser, Wang, iPTMnet, phosphoELM; PMID 11571274, 11893489, 22184063, 22451927, 9488723, 20068231, 17570479, 11879731, 14504478, 14643438, 15138496, 15177039, 15178448, 15279774, 15286739, 15603757, 16426903, 16650810, 16760673, 16997395, 17690115, 17931678, 18158901, 18248856, 18413980, 18471973, 19014481, 19049966, 19059218, 19230794, 19473884, 19591958, 19647519, 19781914, 19895790, 20165693, 20192759, 20205745, 20368801, 20454618, 20460517, 20461094, 20471486, 20488183, 20495376, 20542002, 20580718, 20613862, 20637859, 20684759, 20703100, 20847938, 20860841, 20865059, 20923785, 20971043, 20976184, 21148072, 21188122, 21283714, 21348461, 21690091, 21693595, 21727091, 21787120, 21930799, 22028490, 22192883, 22205726, 22224778, 22237206, 22247744, 22531632, 22559321, 22761798, 22761813, 22768044, 22819196, 22962268, 22972376, 23050241, 23107892, 23166506, 23169233, 23202908, 23227178, 23269287, 23343929, 23355489, 23382699, 23386996, 23678292, 23686238, 23742011, 23772364, 23845989, 23847653, 23891287, 23906020, 23972723, 23977391, 24244154, 24378750, 24480460, 24490130, 24651472, 24688021, 24726884, 24793032, 24893124, 25093845, 25218945, 25249630, 25264544, 25269479, 25287622, 25349305, 25512053, 25661368, 25691887, 25706399, 25742493, 25827888, 25845889, 25847270, 25852739, 26019182, 26045162, 26073471, 26113859, 26295265, 26314960, 26317467, 26391293, 26416514, 26504743, 26512707, 26671524, 26700820, 26711340, 26760771, 26855420, 26860083, 26906421, 26941327, 27135971, 27149854, 27164092, 27310012, 27332952, 27388041, 27410735, 27431324, 27442013, 27455285, 27458206, 27550454, 27752097, 27780918, 27845910, 27919340, 28009280, 28099474, 28124509, 28239143, 28259974, 28365319, 28431265, 28544233, 28587922, 28671946, 28764946, 28790385, 28797244, 28855246, 28943310, 28961555, 29048667, 29163809, 29198440, 29386061, 29434792, 29584802, 29641431, 29794999, 29843366, 30013081, 30036566, 30065307, 30154456, 30197789, 30234015, 30250201, 30515174, 30533199, 30723510, 30735199, 30813936, 30886146, 30911370, 31011293, 31164001, 31362659, 31428617, 31471531, 31534369, 31601046, 31729360, 31861721, 31878273, 31882844, 31937549, 32052028, 32071713, 32085582, 32166000, 32218198, 32232336, 32245070, 32246795, 32257110, 32357578, 32537488, 32560563, 32570816, 32635356, 32696030, 32906746, 33167404, 33322336, 33406426, 33505972, 33514509, 33673439, 33731502, 33737606, 33963177, 33993200, 34094980, 34200264, 34268251, 34440406, 34728620, 35031618, 35094335, 16531125, 18285803, 16858402, 17525332]
PRKDC (DNA-dependent protein kinase catalytic subunit) activates [this gene product] [BioGRID, HINT, HPRD, NetworKIN, PhosphoSite, REACH, RLIMS-P, SIGNOR, SPIKE, Sparser, phosphoELM; PMID 14627815, 20356835, 15613478, 18406329, 20085707, 22184063, 17570479, 10477747, 10734083, 12607005, 12692309, 12766154, 12907603, 15289343, 15604242, 15610743, 16039583, 16061642, 16148027, 16377563, 16673875, 16788066, 16820894, 16861886, 16935931, 17210576, 17412408, 17525342, 17723002, 18438399, 18454178, 18758438, 19049966, 19268590, 19305155, 19321613, 19531483, 20116089, 20118229, 20157519, 20224553, 20488183, 20609246, 20703100, 20713529, 21151168, 21389100, 21690091, 23185622, 23653357, 23671119, 23891091, 24253929, 25070753, 25487737, 25690891, 25699710, 26438602, 26748709, 26960975, 26976643, 27738310, 27813335, 28790110, 29221122, 30573684, 33691101, 33731502, 33863809, 33945602, 33986864, 34282773, 34429760, 34504648, 34716195, 34937945, 9488723, 17923115, 19014481, 19781914, 20192759, 20205745, 20368801, 20461094, 20493860, 21283714, 21514376, 21930799, 22192883, 22819196, 22972376, 23166506, 23355489, 23678292, 23916969, 23972723, 24893124, 25072018, 25168287, 25269479, 26314960, 26578593, 27332952, 27551505, 27919340, 30735199, 33167404, 33673439, 23620287, 18157161]
ATR (Serine/threonine-protein kinase ATR) activates [this gene product] [ACSN, REACH, RLIMS-P, SIGNOR, SPIKE, Sparser, Wang; PMID 11877377, 15459660, 15798197, 17102137, 17116885, 17296725, 17303408, 17384638, 17582221, 18677104, 19282663, 19622404, 19772495, 19793801, 9488723, 14643438, 15975956, 16650810, 17690115, 18158901, 18471973, 18663141, 19647519, 19781914, 19875294, 20165693, 20205745, 20368801, 20461094, 20471486, 20542002, 20613862, 20847938, 20860841, 20976184, 21148072, 21283714, 21787120, 22002605, 22192883, 22224778, 22247744, 22360685, 22531632, 22545090, 22819196, 23107892, 23166506, 23443128, 23754961, 24813610, 24893124, 25247188, 25249630, 25438756, 25852739, 26019182, 27077811, 27149854, 27164092, 27332952, 27431324, 27442013, 27715493, 27919340, 28797244, 29114052, 29163782, 29584802, 29843366, 30013081, 30036566, 30384048, 30735199, 31937549, 32121034, 32166000, 32245070, 32635356, 32950644, 33167404, 33322336, 33514509, 33963177, 34200264, 12919958]
RNF8 (E3 ubiquitin-protein ligase RNF8) activates [this gene product] [ACSN, HINT, SIGNOR, SPIKE, Wang; PMID 12607003, 15279786, 15459660, 17303408, 17660363, 18001825, 18006705, 18583988, 18590585, 18678709, 18678890, 19772495, 7575488, 9407949, 22980979, 26507658, 18001824]
BAZ1B (Tyrosine-protein kinase BAZ1B) activates [this gene product] [ACSN, HINT, PhosphoSite, REACH, RLIMS-P, SIGNOR, SPIKE, Sparser, iPTMnet; PMID 19092802, 19234442, 32518374, 26628370, 31151422, 34711990, 19707781, 20823147, 21326359, 22971774, 25979708, 26941327, 27220480, 27449264, 30013081, 31045206]
NBN (Nibrin) acts on [this gene product] [HINT, HPRD, IntAct, REACH, SPIKE, Wang; PMID 11110662, 12419185, 15733840, 16377563, 18583988, 23145133, 18001824, 18001825, 22157895, 22565321, 23380594, 26147969, 30533199, 31570834, 17145710]
MDC1 (Mediator of DNA damage checkpoint protein 1) acts on [this gene product] [BioGRID, DIP, HINT, HPRD, IntAct, LMPID, Lit-BM-17, REACH, SPIKE, Wang; PMID 23620287, 19234442, 20159462, 21293379, 12607005, 16377563, 18583988, 21622030, 14519663, 18001824, 18001825, 15201865, 21676867, 26928355]
BRCA1 (Breast cancer type 1 susceptibility protein) activates [this gene product] [HINT, HPRD, IntAct, SPIKE, Wang; PMID 11927591, 12419185, 12485996, 22193777, 34321665, 18001824, 18001825, 17145710]
MRE11 (Double-strand break repair protein MRE11) acts on [this gene product] [HINT, HPRD, IntAct, REACH, SPIKE, Wang; PMID 12419185, 16377563, 18583988, 19234442, 22157895, 30533199, 31570834, 17145710]
PPP2CA (Serine/threonine-protein phosphatase 2A catalytic subunit alpha isoform) acts on [this gene product] [ACSN, DEPOD; PMID 10921877, 12370081, 16310392, 16885030, 16916641, 19890961, 21159657, 21376459]
PPP2CB (Serine/threonine-protein phosphatase 2A catalytic subunit beta isoform) acts on [this gene product] [ACSN, DEPOD; PMID 10921877, 12370081, 16310392, 16885030, 16916641, 19890961, 21159657, 21376459]
RNF168 (E3 ubiquitin-protein ligase RNF168) activates [this gene product] [BioGRID, HINT, SIGNOR, SPIKE; PMID 31533041, 19500350, 27345151, 22980979, 18443409, 19342239]
EYA1 (Protein phosphatase EYA1) inhibits [this gene product] [ACSN, BioGRID, DEPOD, HINT, Reactome, SIGNOR, Sparser; PMID 19234442, 19351884, 27795300, 20965415, 30013081]
JMJD6 (Bifunctional arginine demethylase and lysyl-hydroxylase JMJD6) acts on [this gene product] [PhosphoSite, REACH, Sparser; PMID 30185813, 31736361, 31961032, 33574926, 33868269]
MAPK8 (Mitogen-activated protein kinase 8) activates [this gene product] [ACSN, BioGRID, HINT, REACH, SIGNOR, SPIKE, iPTMnet; PMID 16818236, 19234442, 19530246, 17145805, 22972376]
RAD50 (DNA repair protein RAD50) acts on [this gene product] [HINT, REACH, Wang; PMID 16377563, 18583988, 19234442, 30533199, 31570834]
PKM (Pyruvate kinase PKM) acts on [this gene product] [REACH, SPIKE, Sparser; PMID 29312595, 33292198, 33834022, 20000738]
EYA3 (Protein phosphatase EYA3) activates (majority of sources) or inhibits [this gene product] [ACSN, DEPOD, Reactome, SIGNOR, SPIKE; PMID 19234442, 19351884, 20965415]
MAPK9 (Mitogen-activated protein kinase 9) activates [this gene product] [ACSN, SIGNOR, iPTMnet; PMID 16818236, 19234442, 18158901]
PPM1D (Protein phosphatase 1D) inhibits [this gene product] [ACSN, BioGRID, DEPOD, HINT, SIGNOR, SPIKE; PMID 20101220, 20118229, 20460517]
PPM1G (Protein phosphatase 1G) acts on [this gene product] [DEPOD, HINT; PMID 17074886, 33961781, 35271311]
VRK1 (Serine/threonine-protein kinase VRK1) activates [this gene product] [REACH, RLIMS-P, SIGNOR, Sparser; PMID 25923214, 30036566, 34195200]
AIFM1 (Apoptosis-inducing factor 1, mitochondrial) acts on [this gene product] [REACH, SPIKE; PMID 22972376, 20000738]
BMI1 (Polycomb complex protein BMI-1) activates [this gene product] [BioGRID, SIGNOR; PMID 21383063, 26633535]
EYA2 (Protein phosphatase EYA2) activates [this gene product] [Reactome, SPIKE; PMID 19234442, 19351884]
PPP4C (Serine/threonine-protein phosphatase 4 catalytic subunit) inhibits [this gene product] [DEPOD, Wang; PMID 18614045, 18758438]
PRKDC+XRCC6 complex activates [this gene product] [SPIKE; PMID 15059890, 20205745]
RPS6KA3 (Ribosomal protein S6 kinase alpha-3) activates [this gene product] [PhosphoSite, REACH, RLIMS-P, SIGNOR, Sparser; PMID 21224359, 33574926]
STK4 (Serine/threonine-protein kinase 4) activates [this gene product] [HPRD, PhosphoSite, REACH, RLIMS-P, SIGNOR, Sparser, phosphoELM; PMID 20921231, 22972376]
UBE2N (Ubiquitin-conjugating enzyme E2 N) activates (majority of sources) or inhibits [this gene product] [SIGNOR, SPIKE, Wang; PMID 18077395, 17709392]
ACTA1+ACTL6A+ALKBH3+BRD2+BRD8+DMAP1+EP400+EPC1+ING3+KAT5+MORF4L1+MRGBP+RUVBL1+RUVBL2+TRRAP+VPS72+YEATS4 complex activates [this gene product] [SPIKE; PMID 16904321]
BARD1+BRCA1 complex activates [this gene product] [SIGNOR; PMID 12485996]
CSNK2A1 (Casein kinase II subunit alpha) acts on [this gene product] [PhosphoSite; PMID 25252977]
CUL4A+DDB1+RBX1 complex activates [this gene product] [SPIKE; PMID 16940174]
DZIP3 (E3 ubiquitin-protein ligase DZIP3) activates [this gene product] [SIGNOR; PMID 18206970]
EP300 (Histone acetyltransferase p300) activates [this gene product] [SPIKE; PMID 20488183]
KAT5+UBE2N complex activates [this gene product] [SPIKE; PMID 17709392]
NAA10+NAA15 complex inhibits [this gene product] [SIGNOR; PMID 21351257]
PPP1CA (Serine/threonine-protein phosphatase PP1-alpha catalytic subunit) acts on [this gene product] [DEPOD, HPRD; PMID 12926989]
PPP1CB (Serine/threonine-protein phosphatase PP1-beta catalytic subunit) acts on [this gene product] [DEPOD; PMID 12926989]
PPP1CC (Serine/threonine-protein phosphatase PP1-gamma catalytic subunit) acts on [this gene product] [DEPOD; PMID 12926989]
PPP2CA+PPP2R5A+PTPA complex activates [this gene product] [SPIKE; PMID 16310392]
PPP4C+PPP4R1 complex inhibits [this gene product] [SPIKE; PMID 18758438]
PPP4C+PPP4R2+PPP4R3B complex inhibits [this gene product] [SPIKE; PMID 18614045]
PPP6C (Serine/threonine-protein phosphatase 6 catalytic subunit) acts on [this gene product] [DEPOD; PMID 20065038]
RNF8+UBE2N complex activates [this gene product] [SPIKE; PMID 18082599]
SLBP (Histone RNA hairpin-binding protein) activates [this gene product] [SIGNOR; PMID 19155325]
SSRP1+SUPT16H complex activates [this gene product] [SPIKE; PMID 18406329]
Signalling regulators without a cited paper, each activates [this gene product]: LRP2 [Wang]
FOXP3 (Forkhead box protein P3) regulates transcription of [this gene product] [HTRIdb; PMID 20554955]
GLI1 (Transcription activator GLI1) represses transcription of [this gene product] [TRRUST, DoRothEA confidence D; PMID 21860067]
GLI2 (Transcription activator GLI2) represses transcription of [this gene product] [TRRUST, DoRothEA confidence D; PMID 21860067]
MYC (Myc proto-oncogene protein) regulates transcription of [this gene product] [HTRIdb; PMID 18414489]
Small molecules without a cited paper, each acts on [this gene product]: 31703, 5394, 71481097 [CancerDrugsDB]
Ubiquitination at Lys14 by RNF168 [SIGNOR; PMID 22980979]
Phosphorylation at Ser17 by RPS6KA3 [PhosphoSite, REACH, RLIMS-P, SIGNOR; PMID 21224359]
Phosphorylation at Tyr40 by JMJD6 [PhosphoSite, REACH, Sparser; PMID 31961032, 33574926, 33868269]
Phosphorylation at Tyr58 by CSNK2A1 [PhosphoSite]
Monoubiquitination at Lys119 by DZIP3 [SIGNOR; PMID 18206970]
Phosphorylation at Thr137 by PRKDC [HPRD, PhosphoSite, RLIMS-P; PMID 20356835]
Dephosphorylation at Ser140 by PPP4C [DEPOD; PMID 18614045, 18758438]; PPP1CA [DEPOD; PMID 12926989]; PPP1CB [DEPOD; PMID 12926989]; PPP1CC [DEPOD; PMID 12926989]; PPP2CA [DEPOD; PMID 16310392]; PPP2CB [DEPOD; PMID 16310392]; PPM1G [DEPOD; PMID 17074886]; PPM1D [DEPOD; PMID 20118229]; PPP6C [DEPOD; PMID 20065038]
Phosphorylation at Ser140 by ATM [BEL-Large-Corpus, HPRD, KEA, PhosphoSite, REACH, RLIMS-P, SIGNOR, Sparser, phosphoELM; PMID 11571274, 11893489, 20068231, 9488723, 11879731, 14504478, 14643438, 15138496, 15177039, 15178448, 15279774, 15286739, 15603757, 16426903, 16650810, 16760673, 16997395, 17931678, 18158901, 18248856, 18413980, 18471973, 19014481, 19049966, 19059218, 19230794, 19473884, 19591958, 19647519, 19781914, 19895790, 20192759, 20205745, 20368801, 20454618, 20460517, 20461094, 20471486, 20488183, 20495376, 20542002, 20580718, 20613862, 20637859, 20684759, 20703100, 20847938, 20860841, 20865059, 20923785, 20971043, 20976184, 21148072, 21188122, 21283714, 21348461, 21690091, 21693595, 21727091, 21787120, 21930799, 22028490, 22192883, 22205726, 22224778, 22237206, 22247744, 22531632, 22559321, 22761798, 22761813, 22768044, 22819196, 22962268, 22972376, 23050241, 23107892, 23166506, 23169233, 23202908, 23227178, 23269287, 23343929, 23355489, 23382699, 23386996, 23678292, 23686238, 23742011, 23772364, 23845989, 23847653, 23891287, 23906020, 23972723, 23977391, 24244154, 24378750, 24480460, 24490130, 24651472, 24688021, 24726884, 24793032, 24893124, 25093845, 25218945, 25249630, 25264544, 25269479, 25287622, 25349305, 25512053, 25661368, 25691887, 25706399, 25742493, 25827888, 25845889, 25847270, 25852739, 26019182, 26045162, 26073471, 26113859, 26295265, 26314960, 26317467, 26391293, 26416514, 26504743, 26512707, 26671524, 26700820, 26711340, 26760771, 26855420, 26860083, 26906421, 26941327, 27135971, 27149854, 27164092, 27310012, 27332952, 27388041, 27410735, 27431324, 27442013, 27455285, 27458206, 27550454, 27752097, 27780918, 27845910, 27919340, 28009280, 28099474, 28124509, 28239143, 28259974, 28365319, 28431265, 28544233, 28587922, 28671946, 28764946, 28790385, 28797244, 28855246, 28943310, 28961555, 29048667, 29163809, 29198440, 29386061, 29434792, 29584802, 29641431, 29794999, 29843366, 30013081, 30036566, 30065307, 30154456, 30197789, 30234015, 30250201, 30515174, 30533199, 30723510, 30735199, 30813936, 30886146, 30911370, 31011293, 31164001, 31362659, 31428617, 31471531, 31534369, 31601046, 31729360, 31861721, 31878273, 31882844, 31937549, 32052028, 32071713, 32085582, 32166000, 32218198, 32232336, 32245070, 32246795, 32257110, 32357578, 32537488, 32560563, 32570816, 32635356, 32696030, 32906746, 33167404, 33322336, 33406426, 33505972, 33514509, 33673439, 33731502, 33737606, 33963177, 33993200, 34094980, 34200264, 34268251, 34440406, 34728620, 35031618, 35094335]; PRKDC [HPRD, PhosphoSite, REACH, RLIMS-P, Sparser, phosphoELM; PMID 17923115, 19014481, 19781914, 20192759, 20205745, 20368801, 20461094, 20493860, 21283714, 21514376, 21930799, 22192883, 22819196, 22972376, 23166506, 23355489, 23678292, 23916969, 23972723, 24893124, 25072018, 25168287, 25269479, 26314960, 26578593, 27332952, 27551505, 27919340, 30735199, 33167404, 33673439]; STK4 [HPRD, PhosphoSite, REACH, RLIMS-P, Sparser, phosphoELM; PMID 20921231, 22972376]; MAPK8 [REACH, SIGNOR; PMID 19234442, 22972376]; PPM1D [SIGNOR; PMID 20118229]; MAPK9 [SIGNOR; PMID 18158901]
Dephosphorylation at Tyr143 by EYA1 [DEPOD; PMID 19234442, 19351884]; EYA3 [DEPOD; PMID 19234442, 19351884]
Phosphorylation at Tyr143 by BAZ1B [PhosphoSite, REACH, RLIMS-P, SIGNOR, Sparser; PMID 19092802, 19707781, 20823147, 21326359, 22971774, 25979708, 26941327, 27220480, 27449264, 30013081, 31045206, 31151422]; EYA1 [Reactome, SIGNOR, Sparser; PMID 20965415, 30013081]; EYA3 [Reactome, SIGNOR; PMID 20965415]
Binding partners, no direction known: ALG9 [HPRD, SPIKE; PMID 14519663, 16189514]; CALM2 [Lit-BM-17, SPIKE; PMID 16522924, 20000738]; CALM3 [HINT, Lit-BM-17; PMID 16522924, 20000738]; [this gene product] [HINT, HPRD; PMID 14519663, 16377563, 31848352]; H4C6 [HINT, IntAct, SPIKE; PMID 20000738, 20224553, 31848352, 33961781, 30021884]; KAT5 [BioGRID, HINT; PMID 23777805, 18406329, 20224553]; LMNA [HINT, IntAct, Lit-BM-17, SPIKE; PMID 20000738, 23658700]; PARP1 [HINT, IntAct, SPIKE; PMID 16377563, 18406329, 20000738, 20085707, 33961781, 27728808]; PAXIP1 [HINT, Lit-BM-17; PMID 22064073]; RPS10 [HINT, SPIKE; PMID 20000738, 33961781]; SUPT5H [HPRD, SPIKE; PMID 16169070, 17145710]; WRN [HPRD, IntAct, SPIKE; PMID 15733840, 20802463]

Intercellular roles and location: ecm, intracellular

Target: H2AX
Identifier: P16104
Protein name: Histone H2AX